PLCE1: pathway-derived functional interactions
Reactome functional interaction network. Organism: Homo sapiens.

- PLCE1 is acted on by [activation] RAP2B.